psen2 (ZFIN:ZDB-GENE-000330-9)
GO-CAM causal activity model. Organism: Danio rerio.

Annotated activities:
- psen2 acts causally upstream of or within Notch signaling pathway [mutant phenotype: PMID 19563801]
- psen2 acts causally upstream of or within melanocyte differentiation [mutant phenotype: PMID 19563801]
- psen2 acts causally upstream of or within neurogenesis [mutant phenotype: PMID 19563801]
- psen2 acts causally upstream of or within brain development [mutant phenotype: PMID 19563801]
- psen2 acts causally upstream of or within somite development [mutant phenotype: PMID 19563801]
- psen2 acts causally upstream of or within amyloid-beta formation [mutant phenotype: PMID 23666177]